ADAM8’s contribution to tumor initiation and progression
The role of ADAM8 in intrahepatic cholangiocarcinoma. Xilin Cui, et al. Discov Oncol. 2026 Dec;17(NA). PMC12799872, F2

ADAM8’s contribution to tumor initiation and progression. (A) ADAM8 predominantly exerts pro-tumor effects by activating Notch and Integrin signaling, with synergistic action; (B) ADAM8 also acts via ERK1/2 and AKT pathways, ECM degradation, and recruitment/polarization of macrophages

Possible Homo sapiens genes, matched automatically to the figure's text: NOTCH1, NOTCH2, NOTCH3, NOTCH4, ADAM8, ILK, ITK, SLC22A3, TNFRSF17, MAPK1, MAPK3, AKT1, AKT2, AKT3
